Pathway figure: Signalling cascades following activation of a G-protein coupled receptor (GPCR)
Paper: Aminergic Control and Modulation of Honeybee Behaviour. R Scheiner, et al. Curr Neuropharmacol. 2006 Oct;4(4):259-276. PMC2475800, Fig. (2)
Possible Homo sapiens genes, matched automatically to the figure's text: PRKAR1B, ADCY1, PRKAR1A, PRKCB, PLCZ1, PRKAR2A, PRKAR2B, PLCG2, PLCB4, PRKCE, PLCD4, PRKACG, ADCY3, PLCD3, PLCD1, PLCG1, PLCB3, ADCY2, ADCY10, PRKACA, PRKCH, PLCB2, ADCY7, PRKCD, PRKACB, ADCY8, PLCE1, PRKCG, ADCY4, PRKCA, ADCY6, ADCY9, PRKCQ, ADCY5, PLCB1, PRKCI, PRKD3, PRKCZ

Caption: Signalling cascades following activation of a G-protein coupled receptor (GPCR). Biogenic amine receptors are activated after binding of the respective ligand. The activated GPCR in turn can activate a stimulatory G-protein (Gs) and thus initiate a cAMP signalling pathway (A) or it can activate a G-protein of the Gq/o family (Gq/o), which couples the amine receptor to IP3/DAG signalling pathways (B).A. The activated G-protein stimulates an adenylyl cyclase (AC), which catalyses the production of cAMP from ATP. The increasing intracellular concentration of cAMP activates cAMP-dependent protein kinase (PKA). This kinase can phosphorylate a number of target proteins on serine and threonine residues.B. Members of the Gq/o-protein-family activate phospholipase C (PLC). This enzyme hydrolyses phosphatidylinositol 4,5-bisphosphate into inositol 1,4,5-trisphosphate (IP3) and diacylglycerol (DAG). IP3 binds to specific receptors (IP3-R), which form ligand-gated ion channels in the membrane of the endoplasmatic reticulum. Opening of IP3-Rs causes an efflux of Ca2+ from the endoplasmic reticulum into the cytoplasm. DAG and the increased intracellular Ca2+ levels lead to activation of protein kinase C (PKC) which, like PKA, can phosphorylate different target proteins.
